slitrk2 (ZFIN:ZDB-GENE-080327-7)
GO-CAM causal activity model. Organism: Danio rerio.

Annotated activities:
- slitrk2 acts causally upstream of or within retina development in camera-type eye [mutant phenotype: PMID 30924555]
- slitrk2 acts causally upstream of or within glial cell development [mutant phenotype: PMID 30924555]